Organism: Rhodococcus sp. RHA1
Source: RegPrecise 3
Regulator type: Transcription factor
Regulation mode: repressor
Size: 7 genes in 2 operons
Method: comparative genomics reconstruction; positions are relative to the first gene's start codon

Regulated operons:
- nagE_B-nagE_A. Site: TCCGGTCATAACCAGT at -31 (score 5.9). Genes: nagE_B (RHA1_ro01551): PTS system, N-acetylglucosamine-specific IIB component; nagE_A (RHA1_ro01552): PTS system, N-acetylglucosamine-specific IIA component (EC 2.7.1.69).
- nagE-ptsI-nagA-nagB-cutC. Site: ACTGGTTATGACCGGA at -176 (score 5.9). Genes: nagE (RHA1_ro01550): PTS system, N-acetylglucosamine-specific IIB component (EC 2.7.1.69) / PTS system, N-acetylglucosamine-specific IIC component (EC 2.7.1.69); ptsI (RHA1_ro01549): Phosphoenolpyruvate-protein phosphotransferase of PTS system (EC 2.7.3.9); nagA (RHA1_ro01548): N-acetylglucosamine-6-phosphate deacetylase (EC 3.5.1.25); nagB (RHA1_ro01547): Glucosamine-6-phosphate deaminase (EC 3.5.99.6); cutC (RHA1_ro01546): Cytoplasmic copper homeostasis protein cutC.

Regulon: DasR regulon
Biological process: N-acetylglucosamine utilization
Effector: Glucosamine-6-phosphate
Regulator family: GntR/Others
Regulator locus tag: RHA1_ro01553
Regulog: DasR - Nocardiaceae
